Type: synthetic organic

Targets:
- mGlu4 receptor [Grm4] (agonist, full agonist; pKd 6.3; rat; PMID 10187777)
- mGlu8 receptor [GRM8] (agonist, full agonist; pKd 6.6-6.7; human; PMID 10216218)

Ligand: [3H]AP4